Pseudomonas aeruginosa PA14 (BioModels MODEL2205090001): Pantothenate and CoA biosynthesis
Organism: Pseudomonas aeruginosa UCBPP-PA14
12 reactions and 15 genes.
The model assigns no subsystems; reactions are grouped by the KEGG pathway of their KEGG reaction, so a group may be only a fragment of its pathway.

reaction | equation | compartment | EC | gene rule | PMID
ASP1DC: Aspartate 1-decarboxylase | L-Aspartate + H+ => Beta-Alanine + CO2 | cytosol | 4.1.1.15, 4.1.1.11 | PA14_62600 | -
PANTS: Pantothenate synthase | Beta-Alanine + ATP + (R)-Pantoate => AMP + H+ + (R)-Pantothenate + Diphosphate | cytosol | 6.3.2.1 | PA14_62590 | -
PNTK: Pantothenate kinase | ATP + (R)-Pantothenate => D-4'-Phosphopantothenate + ADP + H+ | cytosol | 2.7.1.33 | PA14_08630 | -
DHPM1: Dihydropyrimidinase (5,6-dihydrouracil) | 5,6-dihydrouracil + H2O => H+ + N-Carbamoyl-beta-alanine | cytosol | 3.5.2.2 | PA14_05770 | -
UPPN: B-ureidopropionase | 2 H+ + H2O + N-Carbamoyl-beta-alanine => Beta-Alanine + CO2 + Ammonium | cytosol | 3.5.1.6, 3.5.1.87 | PA14_05810 | -
DURAD: Dihydrouracil dehydrogenase (NADP) | 5,6-dihydrouracil + NADP+ <=> H+ + NADPH + Uracil | cytosol | 1.3.1.2, 1.3.1.1, 1.4.1.13, 1.4.1.14 | PA14_05740 and PA14_05750 | -
PPCDC: Phosphopantothenoylcysteine decarboxylase | N-((R)-4-Phosphopantothenoyl)-L-cysteine + H+ => CO2 + Pantetheine 4'-phosphate | cytosol | 4.1.1.36, 6.3.2.5 | PA14_70240 | -
PTPATi: Pantetheine-phosphate adenylyltransferase | ATP + H+ + Pantetheine 4'-phosphate => Dephospho-CoA + Diphosphate | cytosol | 2.7.7.3 | PA14_04760 | -
DPCOAK: Dephospho-CoA kinase | ATP + Dephospho-CoA => ADP + CoA + H+ | cytosol | 2.7.1.24 | PA14_58780 | -
VALTA: Valine transaminase | 2-Oxoglutarate + L-Valine <=> 3-Methyl-2-oxobutanoate + L-Glutamate | cytosol | 2.6.1.6, 2.6.1.42 | PA14_66260 | -
MOHMT: 3-methyl-2-oxobutanoate hydroxymethyltransferase | 3-Methyl-2-oxobutanoate + H2O + 5,10-Methylenetetrahydrofolate => 2-Dehydropantoate + 5,6,7,8-Tetrahydrofolate | cytosol | 2.1.2.11 | PA14_43830 or PA14_62580 | -
DPR: 2-dehydropantoate 2-reductase | 2-Dehydropantoate + H+ + NADPH => NADP+ + (R)-Pantoate | cytosol | 1.1.1.169 | PA14_41900 or PA14_57160 | -